triethyltin
Danio rerio, Comparative Toxicogenomics Database, MeSH C031575

Triethyltin analog results in decreased activity of protein:
- gstp1.2, gstr (PMID 31706034)
